An enzyme

## Reactions in KEGG
S-Adenosyl-L-methionine + Nicotinate <=> S-Adenosyl-L-homocysteine + Methyl nicotinate (R13500)

## Pathways
Tropane, piperidine and pyridine alkaloid biosynthesis (map00960)

The enzyme described above: nicotinate methyltransferase
EC 2.1.1.401
Also called: NaMT1

## Orthologs
nicotinate methyltransferase (NaMT1, K28302): Arabidopsis NAMT1
